# TNFSF9
Organism: Homo sapiens

Complexes listed under this subunit:
- TNFSF9 x3 [PDB; PDB:6mge, PDB:6fib]